Automatic matches of the figure's words to Homo sapiens gene names (unchecked): FOS, BCL6, XM, CXCR1, CXCR2, CSF2RA, CSF3R, CXCL16

Caption: (a) 32 lncRNAs interacted with 11 mRNAs in the GO term of inflammatory response. (b) 26 lncRNAs interacted with 2 mRNAs in the Toll-like signaling pathway. (c) 41 lncRNAs interacted with 6 mRNAs in the Cytokine-cytokine receptor interaction. (d) 15 lncRNAs interacted with 6 mRNAs in the MAPK signaling pathway.
Paper: Integrated Analysis of LncRNA-mRNA Co-Expression Profiles in Patients with Moyamoya Disease. Wen Wang, et al. Sci Rep. 2017;7:42421. PMC5296735, F5
Pathway figure: Integrated Analysis of LncRNA-mRNA Co-Expression Profiles in Patients with Moyamoya Disease
